Cyclooxygenase inhibition leading to reproductive dysfunction via interference with spindle assembly checkpoint
Adverse outcome pathway 103, AOP-Wiki. Short name: Cyclooxygenase inhibition  5

Events in order:
1. Molecular initiating event: Inhibition, Cyclooxygenase activity [molecular level]
2. Key event: Reduced, Prostaglandin E2 concentration, hypothalamus [tissue level]
3. Key event: Reduced, Gonadotropin releasing hormone, hypothalamus [tissue level]
4. Key event: Reduced, Luteinizing hormone (LH), plasma [tissue level]
5. Key event: Reduced, Maturation inducing steroid, plasma [tissue level]
6. Key event: Reduced, Maturation inducing steroid receptor signalling, oocyte [tissue level]
7. Key event: Upregulated, Spindle assembly checkpoint protein Mad2-oocyte [molecular level]
8. Key event: Increased, Chromosome misseggregation [cellular level]
9. Adverse outcome: Reduced, Reproductive Success [individual level]
10. Adverse outcome: Decrease, Population growth rate [population level]

Causal links:
- Inhibition, Cyclooxygenase activity -> Reduced, Prostaglandin E2 concentration, hypothalamus (adjacent, evidence moderate, quantitative understanding low)
- Reduced, Prostaglandin E2 concentration, hypothalamus -> Reduced, Gonadotropin releasing hormone, hypothalamus (adjacent, evidence high, quantitative understanding low)
- Reduced, Gonadotropin releasing hormone, hypothalamus -> Reduced, Luteinizing hormone (LH), plasma (adjacent, evidence high, quantitative understanding moderate)
- Reduced, Luteinizing hormone (LH), plasma -> Reduced, Maturation inducing steroid, plasma (adjacent, evidence high, quantitative understanding low)
- Reduced, Maturation inducing steroid, plasma -> Reduced, Maturation inducing steroid receptor signalling, oocyte (adjacent, evidence high, quantitative understanding low)
- Reduced, Maturation inducing steroid receptor signalling, oocyte -> Upregulated, Spindle assembly checkpoint protein Mad2-oocyte (adjacent, evidence low, quantitative understanding low)
- Upregulated, Spindle assembly checkpoint protein Mad2-oocyte -> Increased, Chromosome misseggregation (adjacent, evidence moderate, quantitative understanding low)
- Increased, Chromosome misseggregation -> Reduced, Reproductive Success (adjacent, evidence high, quantitative understanding moderate)
- Reduced, Reproductive Success -> Decrease, Population growth rate (adjacent, evidence moderate, quantitative understanding low)

Taxa (evidence): Human, rat, mouse, goldfish (low)
Life stages: Adult, reproductively mature (high)
Sex: Female (high)

Evidence for chemical initiation (Inhibition, Cyclooxygenase activity):
Non-steroidal anti-inflammatory drugs have been specifically designed to inhibit cyclooxygenase active site of PTGS; these mechanisms of inhibition are well characterized (Simmons et al, 2004). NSAIDs interfere with COX site via multiple mechanisms including competitive inhibition (most NSAIDs compete for active site with arachidonic acid) and covalent modification (irreversible acetylation) of COX (e.g., aspirin) (Simmons et al., 2004; Willoughby et al., 2011). NSAIDs display different levels of selectivity for the COX-1 vs. COX-2 isoforms (Simmons et al., 2004). Majority of NSAIDs inhibit both isoforms (with variable levels of selectivity for COX-1 vs. COX-2), but several have been designed to preferentially inhibit COX-2 (Bacchi et al., 2012). Recently, COX-1 specific inhibitors have been developed and their therapeutic potential is being explored (Liedtke et al., 2012). Most extensive evidence regarding chemical initiation of this event comes from the mammalian literature and relates to NSAIDs.
In addition to NSAIDs, common environmental contaminants of diverse chemical structures and uses (e.g., parabens, phthalates, benzophenones) have been postulated to inhibit prostaglandin synthesis via COX inhibition (Kristensen et al., 2011). U.S. EPA’s high throughput screening program (ACToR, epa.gov) indicated COX as a frequent contaminant target - 61% of 143 tested chemicals inhibited COX-1 and 59% of 106 inhibited COX-2 activity. Several chemicals were either similar in potency (e.g., monobutylphthalate) or more potent than NSAIDs (e.g., insecticide emamectin benzoate and industrial intermediary 1-Chloro-4-nitrobenzene were more potent inhibitors of COX2 than NSAID celecoxib, which was specifically designed to inhibit COX-2). Mechanisms of inhibition for these chemicals are not well elucidated.

Regulatory relevance (Decrease, Population growth rate):
Maintenance of sustainable fish and wildlife populations (i.e., adequate to ensure long-term delivery of valued ecosystem services) is a widely accepted regulatory goal upon which risk assessments and risk management decisions are based.